MNXR195617: 2,4-dioxopentanoate acetylhydrolase

Reaction: Acetylpyruvate (MNXM1369322) + H2O (WATER) = H(+) (MNXM1) + pyruvate (MNXM23) + acetate (MNXM26)
Mass and charge balanced.
EC numbers: 3.7.1.6 (acetylpyruvate hydrolase)

The same reaction in each source database:
- ModelSEED rxn00233 (2,4-dioxopentanoate acetylhydrolase; Acetylpyruvate acetylhydrolase; R00324; acetylpyruvate hydrolase): H2O + Acetylpyruvate = Pyruvate + Acetate + H+
